MNXR160104: O-antigen group O:6 14 polymerase yielding a short O antigen length (15 repeat units)

Reaction: Periplasmic O antigen group O:6 14 polysaccharide with a short chain length (15 repeat units) (MNXM1092403) + 4 undecaprenyl diphosphate (MNXM1364680) = 5 Periplasmic O antigen group O:6 14 repeat unit on undecaprenyl diphosphate carrier (MNXM1094391)
Not balanced or not checked.

The same reaction in each source database:
- BiGG OA6_14PST (O-antigen group O:6 14 polymerase yielding a short O antigen length (15 repeat units)): 4 Undecaprenyl diphosphate + Periplasmic O antigen group O:6 14 polysaccharide with a short chain length (15 repeat units) = 5 Periplasmic O antigen group O:6 14 repeat unit on undecaprenyl diphosphate carrier
